Glycolysis in Bdellovibrio bacteriovorus (strain ATCC 15356 / DSM 50701 / NCIMB 9529 / HD100)

Class: Carbohydrate degradation

Sub-pathway: D-glyceraldehyde 3-phosphate from glycerone phosphate
Step 1 of 1: Triosephosphate isomerase, gene tpiA (Bd1051), UniProt Q6MP18, EC 5.3.1.1
  D-glyceraldehyde 3-phosphate = dihydroxyacetone phosphate [RHEA:18585]
  Location: Cytoplasm
  Function: Involved in the gluconeogenesis. Catalyzes stereospecifically the conversion of dihydroxyacetone phosphate (DHAP) to D-glyceraldehyde-3-phosphate (G3P).
  Evidence for the pathway: by sequence model

Sub-pathway: pyruvate from D-glyceraldehyde 3-phosphate
Step 2 of 5: Phosphoglycerate kinase, gene pgk (Bd1050), UniProt P62410, EC 2.7.2.3
  (2R)-3-phosphoglycerate + ATP = (2R)-3-phospho-glyceroyl phosphate + ADP [RHEA:14801]
  Location: Cytoplasm
  Evidence for the pathway: by sequence model
Step 3 of 5: 2,3-bisphosphoglycerate-dependent phosphoglycerate mutase, gene gpmA (Bd2727), UniProt Q6MJP3, EC 5.4.2.11
  (2R)-2-phosphoglycerate = (2R)-3-phosphoglycerate [RHEA:15901]
  Evidence for the pathway: by sequence model
Step 4 of 5: Enolase, gene eno (Bd0796), UniProt Q6MPQ2, EC 4.2.1.11
  (2R)-2-phosphoglycerate = phosphoenolpyruvate + H2O [RHEA:10164]
  Cofactors: Mg(2+)
  Location: Cytoplasm. Secreted. Cell surface
  Function: Catalyzes the reversible conversion of 2-phosphoglycerate (2-PG) into phosphoenolpyruvate (PEP). It is essential for the degradation of carbohydrates via glycolysis.
  Evidence for the pathway: by sequence model
